Kinetic measurements of one enzymatic reaction
Enterobacter aerogenes: pullulanase (EC 3.2.1.41), pulA (P07811). Source: Random mutagenesis of pullulanase from Klebsiella aerogenes for studies of the structure and function of the enzyme (PMID 7706211).
  - forward direction; rate law Michaelis-Menten; recombinant; pH 6, 50 °C; kcat 33 s^-1, Km(Pullulan) 4.5e-05 M, kcat/Km(Pullulan) 7.3e-07 M^-1 s^-1
  - forward direction

Reaction: Pullulan + H2O <-> Maltotriose (SABIO-RK)